Regulon: LndYR regulon
Organism: Frankia sp. EAN1pec
Source: RegPrecise 3
Regulator type: Transcription factor
Size: 3 genes in 1 operons
Method: comparative genomics reconstruction; positions are relative to the first gene's start codon
Biological process: Antibiotic resistance
Regulator family: GntR/Others
Regulator locus tag: Franean1_1345
Regulog: LndYR - Frankineae/Propionibacterineae/Pseudonocardiaceae

Regulated operons:
Operon lndYR-lndWA-lndWP
  Site: GAACCATCAGCGACCTAATGAACA at -204 (score 3.5)
  lndYR (Franean1_1345): Transcriptional regulator of landomycin production, GntR family
  lndWA (Franean1_1344): Landomycin ABC transporter, ATP-binding protein
  lndWP (Franean1_1343): Landomycin ABC transporter, permease protein
